EC 4.2.3.12, 6-pyruvoyltetrahydropterin synthase (SABIO-RK enzyme)
Other names: 7,8-dihydroneopterin 3'-triphosphate triphosphate-lyase (6-pyruvoyl-5,6,7,8-tetrahydropterin-forming); 2-amino-4-oxo-6-[(1S,2R)-1,2-dihydroxy-3-triphosphooxypropyl]-7,8-dihydroxypteridine triphosphate lyase; 6-[(1S,2R)-1,2-dihydroxy-3-triphosphooxypropyl]-7,8-dihydropterin triphosphate-lyase (6-pyruvoyl-5,6,7,8-tetrahydropterin-forming)
Class: Lyases > Carbon-oxygen lyases > Acting on phosphates

Reactions measured:
- H2O + 7,8-Dihydroneopterin 3'-triphosphate <-> Triphosphate + 6-Pyruvoyltetrahydropterin
- 3 H2O + 2-Amino-4-oxo-6-(erythro-1',2',3'-trihydroxypropyl)-7,8-dihydroxypteridine triphosphate <-> 3 Phosphate + 2-Amino-4-oxo-6-(1',2'-dioxoprolyl)-7,8-dihydroxypteridine
- 7,8-Dihydroneopterin 3'-triphosphate <-> Triphosphate + 6-Pyruvoyltetrahydropterin